MNXR154161: N acetyl diamonbutyric acid acylase

Reaction: N alpha AcetylL 2 4 diaminobutyrate (MNXM1092492) + H2O (WATER) = acetate (MNXM26) + L-2,4-diaminobutanoate (MNXM840)
Not balanced or not checked.
Compounds:
- N alpha AcetylL 2 4 diaminobutyrate (MNXM1092492; biggM:aac24dab)
- H2O (WATER; mnx:WATER), H2O, charge 0, SMILES [H]O[H]
- acetate (MNXM26; chebi:30089), C2H3O2, charge -1, SMILES CC(=O)[O-]
- L-2,4-diaminobutanoate (MNXM840; chebi:58761), C4H11N2O2, charge 1, SMILES [NH3+]CC[C@H]([NH3+])C(=O)[O-]

The same reaction in each source database:
- BiGG AAC24DABA (N acetyl diamonbutyric acid acylase): Acetate + H+ + L-2,4-Diaminobutanoate = H2O H2O + N alpha AcetylL 2 4 diaminobutyrate
